HHLA3: innate immunity interactions
Curated in InnateDB. Organism: Homo sapiens.

NMI interacts with HHLA3 (physical association). pull down, T cell, embryonic kidney cell line, PMID 16189514; affinity chromatography technology, PMID 16189514